Pathway figure: MTOR signaling pathway as a target of molecular therapies
Paper: Pancreatic Neuroendocrine Neoplasms: Basic Biology, Current Treatment Strategies and Prospects for the Future. Akihiro Ohmoto, et al. Int J Mol Sci. 2017 Jan;18(1):143. PMC5297776, Figure 3
Possible Homo sapiens genes, matched automatically to the figure's text: PTEN, TSC2, TSC1

Caption: The mTOR signaling pathway as a target of molecular therapies. At the onset of pNENs, the upregulation of mTOR complex 1 (mTORC1) leads to cell growth, angiogenesis and cell metabolism. Everolimus suppresses mTORC1, and BEZ235 concurrently suppresses PI3K and mTORC1. Red arrows represent activation and black bars inhibition in each cascade.
